Comprehensive pathways crosstalk analysis
Comprehensive gene and pathway analysis of cervical cancer progression. Yuexiong Yi, et al. Oncol Lett. 2020 Apr;19(4):3316-3332. PMC7074609, F3

Comprehensive pathways crosstalk analysis. (A) Combination of pathways crosstalk analysis for the four phases and the (B) subnetwork with nodal degree ≥5. Green, phase I; yellow, phase II; orange, phase III; red, phase IV. The arrow represents the up/downstream associations between the pathways. MAPK signaling pathway (degree=33), PI3K-Akt signaling pathway (degree=21) and Focal adhesion (degree=15) rank as the top three pathways, whereby the majority of other pathways transfer information with them.
